Possible Homo sapiens genes, matched automatically to the figure's text: TNFSF14, TYRP1

Caption: Fine-tuning the IPyA pathway in Arabidopsis. The two-step IPyA pathway is the predominant auxin biosynthesis pathway in Arabidopsis. Conversion of tryptophan to IAA (auxin) consists of two steps: TAA conversion of Trp to IPyA, followed by YUC conversion of IPyA to IAA. Fine-tuned IAA production in response to environmental stimuli, as seen in response to elevated temperature or light, is critical for developmental response to these stimuli. In the IPyA pathway for IAA biosynthesis, these environmental stimuli trigger PIF4-mediated transcriptional regulation of enzymes involved in modification or biosynthesis of IAA.
Paper: Sugar rush: Glucosylation of IPyA attenuates auxin levels. Arielle L. Homayouni, et al. Proc Natl Acad Sci U S A. 2020 Apr 7;117(14):7558-7560. PMC7148569, F1
Pathway figure: Fine-tuning the IPyA pathway in Arabidopsis
